# NrdR regulon

Organism: Frankia sp. CcI3
Source: RegPrecise 3
Regulator type: Transcription factor
Regulation mode: repressor
Size: 2 genes in 1 operons
Method: comparative genomics reconstruction; positions are relative to the first gene's start codon

Regulated operons:
Operon nrdR-nrdJ
  Site: ACACAACATCTGGTGC at -182 (score 4.9)
  nrdR (Francci3_3508): Ribonucleotide reductase transcriptional regulator NrdR
  nrdJ (Francci3_3507): Ribonucleotide reductase of class II (coenzyme B12-dependent) (EC 1.17.4.1) @ intein-containing

Biological process: Deoxyribonucleotide biosynthesis
Effector: Deoxyribonucleotides
Regulator family: NrdR
Regulator locus tag: Francci3_3508
Regulog: NrdR - Frankineae/Propionibacterineae/Pseudonocardiaceae
